SynGO synapse annotation of Anks1b
Organism: Rattus norvegicus
Type: Gene Ontology causal activity model
Rationale: Authors used a polyclonal antibody against AIDA-1 generated in rabbit to study the protein distribution in vivo. This antibody identifies at least different isoforms of AIDA-1 (AIDA-1d, AIDA-1e and EB-1), being AIDA-1d and 1e found in synaptosomes and PSD fractions. Confocal imaging revealed a prominent staining of AIDA1 in the stratum lucidum of CA3 which colocalized with VGLUT1 staining, suggesting the localization of AIDA1 in mossy fiber terminals. This was confirmed by subsequent preembedding immunoperoxidase experiments that showed immunolabeling of AIDA1 in mossy fiber terminals, concentrated at the center of synaptic vesicle pools.. Experimental description: Experiments were carried out on 13 adult male Sprague-Dawley rats ranging from 3 to 10 months old, from Charles River Laboratories (Raleigh, NC). Four were used for diaminobenzidine (DAB) staining, four were used for confocal microscopy, two were used for preembed- ding electron microscopy, and three were used for post- embedding electron microscopy.

Annotated activities:
1. activity of Anks1b [confocal microscopy, electron microscopy, immunodetection assay: PMID 20575057]
   occurs in: presynaptic cytosol (part of hippocampal mossy fiber to CA3 synapse) [PMID 20575057]

Gene products: Anks1b